MNXR152080: 5'-inosinate phosphoribohydrolase

Reaction: IMP + 2 H(+) + H2O = alpha-D-ribofuranose 5-phosphate + hypoxanthine
Mass and charge balanced.
Compounds:
- IMP (MNXM1101868; chebi:58053), C10H11N4O8P, charge -2, SMILES O=C1NC=NC2=C1N=CN2[C@@H]1O[C@H](COP(=O)([O-])[O-])[C@@H](O)[C@H]1O
- H(+) (MNXM1; mnx:PROTON), H, charge 1, SMILES [H+]
- H2O (WATER; mnx:WATER), H2O, charge 0, SMILES [H]O[H]
- alpha-D-ribofuranose 5-phosphate (MNXM1363910; chebi:18189), C5H11O8P, charge 0, SMILES O=P(O)(O)OC[C@H]1O[C@H](O)[C@H](O)[C@@H]1O
- hypoxanthine (MNXM732487; chebi:17368), C5H4N4O, charge 0, SMILES O=C1NC=NC2=C1NC=N2
EC numbers: 3.2.2.12 (inosinate nucleosidase)

The same reaction in each source database:
- KEGG R01128 (5'-inosinate phosphoribohydrolase): IMP + H2O <=> Hypoxanthine + D-Ribose 5-phosphate
- MetaCyc INOSINATE-NUCLEOSIDASE-RXN: IMP + H2O => hypoxanthine + D-ribofuranose 5-phosphate
- Rhea 20469: IMP + H2O = hypoxanthine + D-ribose 5-phosphate
- ModelSEED rxn00833 (5'-Inosinate phosphoribohydrolase; 5'-inosinate phosphoribohydrolase; R01128; inosinate nucleosidase): H2O + IMP = ribose-5-phosphate + HYXN
- ModelSEED rxn15147 (5'-Inosinate phosphoribohydrolase; R01128): H2O + IMP = HYXN + alpha-D-Ribose 5-phosphate
